D-Glucosamine 6-phosphate + H2O = D-Fructose 6-phosphate + NH3 ( Aminosugars metabolism )

Organism: Homo sapiens
Source: INOH (Pathway Commons 12) MI0020471

Steps:

Step 1. Hydrolysis
Inputs: D-Fructose 6-phosphate + NH3
Outputs: D-Glucosamine 6-phosphate + H2O
Reversible.
Takes place in: cell
Enzyme or catalyst: GNPDA1
Follows, from another pathway: L-Glutamine + D-Fructose 6-phosphate = L-Glutamic acid + D-Glucosamine 6-phosphate ( Aminosugars metabolism )

Genes (1): GNPDA1